EC 3.5.4.16: GTP cyclohydrolase I (BRENDA) (part 5 of 5)
Reaction: GTP + H2O = formate + 7,8-dihydroneopterin 3'-triphosphate

Cloning:
- cloned into the yeast expression vector pVT103-U and introduced into yeast strain 971/6a; Arabidopsis thaliana, Solanum lycopersicum [Basset 2002]
- enzyme expression in Escherichia coli strain BL21(DE3); Thermus thermophilus [Tanaka 2005]
- expressed in a recombinant Escherichia coli strain; Listeria monocytogenes serotype 1/2a [Schuessler 2019]
- expressed in Escherichia coli B834(DE3) cells; Bacillus subtilis [Sankaran 2009]
- expressed in Escherichia coli BL21 cells; Homo sapiens [Chavan 2009]
- expressed in Escherichia coli BL21(DE3)pLysS cells; Drosophila melanogaster [Bowling 2008]
- expressed in Escherichia coli BL21(DE3)RIL cells; Plasmodium falciparum [Kuempornsin 2014]
- expressed in Escherichia coli strain BL21-Codon Plus (DE3)-PIL; Methanocaldococcus jannaschii [Grochowski 2007]
- expressed in Escherichia coli, baby hamster kidney cells, and NIH-293 cells; Homo sapiens [Chiou 2008]
- expressed in HEK-293 cells; Rattus norvegicus [Du 2009a, Du 2009b]
- expressed in Mus musculus; Homo sapiens [Du 2008]
- expressed in Mus musculus microvascular endothelial cells; Homo sapiens [Wang 2008a]
- expressed in PC-12 cells; Rattus norvegicus [Serova 2006]
- expression in Escherichia coli; Rattus norvegicus, Homo sapiens [Xie 1998, Yoneyama 1997, Milstien 1996, Sakamoto 1996, Suzuki 1999, Suzuki 2004]
- expression of DELTA42-hGTP-CH-I in Escherichia coli M15; Homo sapiens [Auerbach 2000]
- expression of GTPCH under the control of a 935-bp fragment of the mouse myosin heavy chain gene promoter; Homo sapiens [Ionova 2010]
- expression of His-tagged wild-type GTPCH as maltose-binding protein fusion protein in Escherichia coli, expression of a His-tagged GTPCH truncation mutant, devoid of 45 N-terminal amino acids, DELTA45-GTPCH, in HEK-293 cells; Rattus norvegicus [Higgins 2011]
- expression of the enzyme in Escherichia coli strain DH5alpha as maltose binding protein fusion protein; Rattus norvegicus [Kolinsky 2004]
- expression of the enzyme in transgenic Lycopersicon esculentum plants using the Agrobacterium tumefaciens transfection system; Mus musculus [Diaz de la Garza 2004]
- gene gch and adjacent regions, DNA and amino acid sequence determination and analysis, uncommon start codon TTG, ribosomal binding site, overexpression in Escherichia coli strains JM109 and BL21(DE3) as HAT-tagged enzyme, and expression in Mycobacterium smegmatis from plasmid; Nocardia iowensis [He 2004]
- overexpressed as an N-terminally His6 tagged protein in Bl21(DE3) cells; Neisseria gonorrhoeae [Paranagama 2017]
- overexpression of wild-type and mutant enzymes from plasmids in strain DH5alpha; Escherichia coli [Lee 2002]
- transient co-expression of the enzyme with estrogen receptors in PC12 cells; Rattus norvegicus [Serova 2006]

Purification:
- ammonium sulfate precipitation, Ni-NTA column chromatography, and Sephacryl S-300HR gel filtration; Drosophila melanogaster [Bowling 2008]
- expression in Escherichia coli; Rattus norvegicus [Xie 1998, Yoneyama 1997]
- expression of wild-type and mutant proteins in Escherichia coli; Homo sapiens [Suzuki 1999]
- GCH1 in complexes with cellular proteins from organs liver, heart, brain, and kidney, by immunoaffinity chromatography, isolation of mitochondria from liver, heart and kidney; Rattus norvegicus [Du 2012]
- Mono Q HR column chromatography; Methanocaldococcus jannaschii [Grochowski 2007]
- Ni-NTA resin column chromatography; Drosophila melanogaster [Funderburk 2006]
- Ni2+-Sepharose column chromatography, and gel filtration; Plasmodium falciparum [Kuempornsin 2014]
- recombinant DELTA42-hGTP-CH-I from Escherichia coli M15; Homo sapiens [Auerbach 2000]
- recombinant enzyme from Escherichia coli strain BL21(DE3) by ion exchange chromatography; Thermus thermophilus [Tanaka 2005]
- recombinant HAT-tagged enzyme from Escherichia coli, 6.8fold; Nocardia iowensis [He 2004]
- recombinant His-tagged wild-type GTPCH maltose-binding protein fusion protein from Escherichia coli by amylose affinity chromatography and cleavage of the fusion tag by TEV protease, purification of His-tagged DELTA45-GTPCH mutant from HEK-293 cells by metal affinity chromatography; Rattus norvegicus [Higgins 2011]
- recombinant maltose binding protein fusion enzyme fromn Escherichia coli strain DH5alpha; Rattus norvegicus [Kolinsky 2004]
- recombinant wild-type and mutant enzymes; Escherichia coli [Lee 2002]
- two forms; Homo sapiens [Sakamoto 1996]

Renaturation:
- denaturation of the purified recombinant enzyme by 4 M guanidine hydrochloride for 30 min, refolding of denatured enzyme by 100fold dilution in presence of GroE, a chaperone protein, effects of ZnSO4 and EGTA on refolding and activity; Homo sapiens [Suzuki 2004]
- reconstitution of dissociated mutant enzyme subunits to chimeric dimers from 2 monomers A and B derived from 2 different mutants, overview; Escherichia coli [Lee 2002]

Application:
- biotechnology (construction of transgenic tomato plants expressing GCHI for engineering of the peteridine branch of folate synthesis in Lycopersicon esculentum by folate biofortification, overview); Mus musculus [Diaz de la Garza 2004]
- biotechnology (creation of a phenylalanine sink by transgenic overexpression of phenylalnine hydroxylase and GTP cyclohydrolase I in the skin to reduce high phenylalanine concentrations in the blood in phenylketonuria metabolic disease); Mus musculus [Christensen 2005]
- medicine (endothelium-specific GTPCH I overexpression retards the progression of hypertension through preservation of the structure and function of resistance mesenteric arteries, endothelium-specific GTPCH I overexpression abrogates superoxide anion production and preserves endothelial nitric oxide synthase phosphorylation, which results in preserved structural and functional integrity of resistance mesenteric arteries and lowered blood pressure in low-renin hypertension); Homo sapiens [Du 2008]
- medicine (mutations in GCH are associated with dopa-responsive dystonia and hyperphenylalaninemia); Homo sapiens [Chiou 2008]
- medicine (the mutation in the intron 5 splicing site of the GCH1 gene, IVS5+3insT, causes Dopa-responsive dystonia (also known as Segawa syndrome or hereditary progressive dystonia with diurnal fluctuation)); Homo sapiens [Souza 2008]
- medicine cardiomyocyte GTP cyclohydrolase 1 is a therapeutic target for cardiac remodeling and dysfunction after myocardial infarction; Mus musculus [Liu 2017]
- molecular biology (mutations in Punch can act as genetic enhancers of Dube3a over-expression phenotypes); Drosophila melanogaster [Ferdousy 2011]
- molecular biology (mutations in Punch can act as genetic enhancers of Dube3a overexpression phenotypes); Drosophila melanogaster [Ferdousy 2011]
- nutrition (construction of transgenic tomato plants expressing GCHI for engineering of the peteridine branch of folate synthesis in Lycopersicon esculentum by folate biofortification, overview); Mus musculus [Diaz de la Garza 2004]

Names used:
- FelE; Neisseria gonorrhoeae [Paranagama 2017]
- folE; Listeria monocytogenes serotype 1/2a [Schuessler 2019]
- GCH; Homo sapiens, Nocardia iowensis, Mus musculus [Suzuki 2004, He 2004, Fujiwara 2004, Chiou 2008]
- GCH-1; Rattus norvegicus [Wenzel 2008, Du 2009a, Du 2009b]
- GCH1; Mus musculus, Homo sapiens, Ovis aries, Drosophila melanogaster, Rattus norvegicus, Plasmodium falciparum [Fujiwara 2004, Zhang 2007, Souza 2008, Chiarini 2009, Kumar 2009, Hu 2011, Sun 2011, Ferdousy 2011, Du 2012, Kuempornsin 2014, Wolkow 2014, Wu 2016, Liu 2017]
- GCHI; Arabidopsis thaliana, Solanum lycopersicum, Mus musculus [Basset 2002, Diaz de la Garza 2004]
- GCYH-IA; Escherichia coli, Haloferax volcanii [Phillips 2008]
- GCYH-IA (isozyme); Bacillus subtilis [Sankaran 2009]
- GCYH-IB; Neisseria gonorrhoeae [Paranagama 2017]
- GCYH-IB (isozyme); Bacillus subtilis, Neisseria gonorrhoeae [Sankaran 2009]
- GTP CHase I; Escherichia coli [Lee 2002]
- GTP cyclohydrolase 1; Homo sapiens, Mus musculus, Bos taurus [Zhang 2007, Lopez-Laso 2007, Souza 2008, Wang 2008b, Chiarini 2009]
- GTP cyclohydrolase I; Arabidopsis thaliana, Solanum lycopersicum, Homo sapiens, Escherichia coli, Haloferax volcanii, Drosophila melanogaster, Mus musculus [Basset 2002, Du 2008, Phillips 2008, Bowling 2008, Tatham 2009, Chavan 2009]
- GTP cyclohydrolase IA (isozyme); Bacillus subtilis [Sankaran 2009]
- GTP cyclohydrolase IB; Neisseria gonorrhoeae [Paranagama 2017]
- GTP cyclohydrolase IB (isozyme); Bacillus subtilis, Neisseria gonorrhoeae [Sankaran 2009]
- GTP cyclohydrolase-1; Homo sapiens [Wang 2008a]
- GTP-CH; Mus musculus [Christensen 2005]
- GTP-CH-I; Escherichia coli, Homo sapiens [Auerbach 2000]
- GTP-CH1; Sus scrofa, Mus musculus [Nandi 2006, Nandi 2008]
- GTP-cyclohydrolase 1; Rattus norvegicus, Mus musculus [Seujange 2008, Nandi 2008]
- GTP-cyclohydrolase I; Mus musculus, Homo sapiens, Rattus norvegicus [Liao 2007, Chiou 2008, Wenzel 2008]
- GTPCH; Rattus norvegicus, Mus musculus, Homo sapiens, Drosophila melanogaster [Hung 2004, Kolinsky 2004, Serova 2006, Eells 2006, Liao 2007, Lopez-Laso 2007, Wang 2008a, Bowling 2008, Tatham 2009, Ionova 2010, Higgins 2011]
- GTPCH I; Escherichia coli, Homo sapiens, Mus musculus [Gibson 2004, Du 2008, Peterson 2009, Tie 2009]
- GTPCH-1; Homo sapiens [Li 2010]
- GTPCH1; Thermus thermophilus, Rattus norvegicus, Mus musculus, Bos taurus [Tanaka 2005, Seujange 2008, Wang 2008b]
- GTPCHI; Rattus norvegicus, Papilio xuthus, Methanocaldococcus jannaschii, Drosophila melanogaster, Homo sapiens [Maita 2004, Futahashi 2006, Grochowski 2007, Funderburk 2006, Chavan 2009]
- guanosine 5'-triphosphate-cyclohydrolase I; Mus musculus [Liao 2007]
- guanosine triphosphate cyclohydrolase 1; Mus musculus, Bos taurus [Wang 2008b]
- guanosine triphosphate cyclohydrolase I; Rattus norvegicus, Escherichia coli, Mus musculus [Hung 2004, Gibson 2004, Peterson 2009]
- guanosine-5'-triphosphate cyclohydrolase 1; Ovis aries [Sun 2011]
- MptA; Methanocaldococcus jannaschii [Grochowski 2007]
- Punch; Drosophila melanogaster [Ferdousy 2011]

References:
[Xie 1998] Xie, L.; Smith, J.A.; Gross, S.S. GTP cyclohydrolase I inhibition by the prototypic inhibitor 2,4-diamino-6-hydroxypyrimidine (1998), J. Biol. Chem., 273, 21091-21098.
[Yoneyama 1997] Yoneyama, T.; Brewers, J.M.; Hatakeyama, K. GTP cyclohydrolase I feedback regulatory protein is a pentamer of identical subunits (1997), J. Biol. Chem., 272, 9690-9696.
[Milstien 1996] Milstien, S.; Jaffe, H.; Kowlessu, D.; Bonner, T.I. Purification and cloning of the GTP cyclohydrolase I feedback regulatory protein, GFRP (1996), J. Biol. Chem., 271, 19743-19751.
[Sakamoto 1996] Sakamoto, H.; Fujita, K.; Idegame, M.; Teradaira, R.; Kuzuya, H. Different complex forms of human liver GTP cyclohydrolase I (1996), Biogenic Amines, 12, 55-67.
[Suzuki 1999] Suzuki, T.; Ohye, T.; Inagaki, H.; Nagatsu, T.; Ichinose, H. Characterization of wild-type and mutants of recombinant human GTP-cyclohydrolase I: Relationship to etiology of dopa-responsive dystonia (1999), J. Neurochem., 73, 2510-2516.
[Suzuki 2004] Suzuki, T.; Kurita, H.; Ichinose, H. GTP cyclohydrolase I utilizes metal-free GTP as its substrate (2004), Eur. J. Biochem., 271, 349-355.
[Lee 2002] Lee, S.; Ahn, C.; Park, E.; Hwang, D.S.; Yim, J. Biochemical characterization of oligomerization of Escherichia coli GTP cyclohydrolase I (2002), J. Biochem. Mol. Biol., 35, 255-261.
[Maita 2004] Maita, N.; Hatakeyama, K.; Okada, K.; Hakoshima, T. Structural basis of biopterin-induced inhibition of GTP cyclohydrolase I by GFRP, its feedback regulatory proteins (2004), J. Biol. Chem., 279, 51534-51540.
[Auerbach 2000] Auerbach, G.; Herrmann, A.; Bracher, A.; Bader, G.; Gutlich, M.; Fischer, M.; Neukamm, M.; Garrido-Franco, M.; Richardson, J.; Nar, H.; Huber, R.; Bacher, A. Zinc plays a key role in human and bacterial GTP cyclohydrolase I (2000), Proc. Natl. Acad. Sci. USA, 97, 13567-13572.
[He 2004] He, A.; Simpson, D.R.; Daniels, L.; Rosazza, J.P. Cloning, expression, purification, and characterization of Nocardia sp. GTP cyclohydrolase I (2004), Protein Expr. Purif., 35, 171-180.
[Basset 2002] Basset, G.; Quinlivan, E.P.; Ziemak, M.J.; Diaz de la garza, R.; Fischer, M.; Schiffmann, S.; Bacher, A.; Gregory II, J.F.; Hanson, A.D. Folate synthesis in plants: the first step of the pterin branch is mediated by a unique bimodular GTP cyclohydrolase I (2002), Proc. Natl. Acad. Sci. USA, 99, 12489-12494.
[Hung 2004] Hung, Y.C.; Tsai, P.S.; Huang, C.J.; Yang, S.; Skimming, J.W.; Hsieh, M.C. Change in expression of the guanosine triphosphate cyclohydrolase I in LPS-stimulated rats is tissue specific (2004), Acta Anaesthesiol. Taiwan., 42, 23-31.
[Fujiwara 2004] Fujiwara, K.; Mori, K.; Kaneko, Y.S.; Nakashima, A.; Nagasaka, A.; Itoh, M.; Ota, A. Tetrahydrobiopterin biosynthesis in white and brown adipose tissues is enhanced following intraperitoneal administration of bacterial lipopolysaccharide (2004), Biochim. Biophys. Acta, 1670, 181-198.
[Christensen 2005] Christensen, R.; Alhonen, L.; Wahlfors, J.; Jakobsen, M.; Jensen, T.G. Characterization of transgenic mice with the expression of phenylalanine hydroxylase and GTP cyclohydrolase I in the skin (2005), Exp. Dermatol., 14, 535-542.
[Futahashi 2006] Futahashi, R.; Fujiwara, H. Expression of one isoform of GTP cyclohydrolase I coincides with the larval black markings of the swallowtail butterfly, Papilio xuthus (2006), Insect Biochem. Mol. Biol., 36, 63-70.
[Tanaka 2005] Tanaka, Y.; Nakagawa, N.; Kuramitsu, S.; Yokoyama, S.; Masui, R. Novel reaction mechanism of GTP cyclohydrolase I. High-resolution X-ray crystallography of Thermus thermophilus HB8 enzyme complexed with a transition state analogue, the 8-oxoguanine derivative (2005), J. Biochem., 138, 263-275.
[Kolinsky 2004] Kolinsky, M.A.; Gross, S.S. The mechanism of potent GTP cyclohydrolase I inhibition by 2,4-diamino-6-hydroxypyrimidine: requirement of the GTP cyclohydrolase I feedback regulatory protein (2004), J. Biol. Chem., 279, 40677-40682.
[Serova 2006] Serova, L.I.; Filipenko, M.; Schilt, N.; Veerasirikul, M.; Sabban, E.L. Estrogen-triggered activation of GTP cyclohydrolase 1 gene expression: Role of estrogen receptor subtypes and interaction with cyclic AMP (2006), Neuroscience, 140, 1253-1263.
[Nandi 2006] Nandi, M.; Leiper, J.; Arrigoni, F.; Hislop, A.; Vallance, P.; Haworth, S. Developmental regulation of GTP-CH1 in the porcine lung and its relationship to pulmonary vascular relaxation (2006), Pediatr. Res., 59, 767-772.
[Diaz de la Garza 2004] Diaz de la Garza, R.; Quinlivan, E.P.; Klaus, S.M.; Basset, G.J.; Gregory, J.F.; Hanson, A.D. Folate biofortification in tomatoes by engineering the pteridine branch of folate synthesis (2004), Proc. Natl. Acad. Sci. USA, 101, 13720-13725.
[Gibson 2004] Gibson, C.L.; La Rosa, S.; Ohta, K.; Boyle, P.H.; Leurquin, F.; Lemacon, A.; Suckling, C.J. The synthesis of 7-deazaguanines as potential inhibitors of guanosine triphosphate cyclohydrolase I (2004), Tetrahedron, 60, 943-959.
[Seujange 2008] Seujange, Y.; Eiam-Ong, S.; Tirawatnapong, T.; Eiam-Ong, S. Role of angiotensin II on dihydrofolate reductase, GTP-cyclohydrolase 1 and nitric oxide synthase expressions in renal ischemia-reperfusion (2008), Am. J. Nephrol., 28, 692-700.
[Grochowski 2007] Grochowski, L.L.; Xu, H.; Leung, K.; White, R.H. Characterization of an Fe(2+)-dependent archaeal-specific GTP cyclohydrolase, MptA, from Methanocaldococcus jannaschii (2007), Biochemistry, 46, 6658-6667.
[Eells 2006] Eells, J.B.; Misler, J.A.; Nikodem, V.M. Reduced tyrosine hydroxylase and GTP cyclohydrolase mRNA expression, tyrosine hydroxylase activity, and associated neurochemical alterations in Nurr1-null heterozygous mice (2006), Brain Res. Bull., 70, 186-195.
[Liao 2007] Liao, S.J.; Lin, L.; Zeng, J.S.; Huang, R.X.; Channon, K.M.; Chen, A.F. Endothelium-targeted transgenic GTP-cyclohydrolase I overexpression inhibits neointima formation in mouse carotid artery (2007), Clin. Exp. Pharmacol. Physiol., 34, 1260-1266.
[Funderburk 2006] Funderburk, C.D.; Bowling, K.M.; Xu, D.; Huang, Z.; ODonnell, J.M. A typical N-terminal extensions confer novel regulatory properties on GTP cyclohydrolase isoforms in Drosophila melanogaster (2006), J. Biol. Chem., 281, 33302-33312.
[Zhang 2007] Zhang, L.; Rao, F.; Zhang, K.; Khandrika, S.; Das, M.; Vaingankar, S.M.; Bao, X.; Rana, B.K.; Smith, D.W.; Wessel, J.; Salem, R.M.; Rodriguez-Flores, J.L.; Mahata, S.K.; Schork, N.J.; Ziegler, M.G.; OConnor, D.T. Discovery of common human genetic variants of GTP cyclohydrolase 1 (GCH1) governing nitric oxide, autonomic activity, and cardiovascular risk (2007), J. Clin. Invest., 117, 2658-2671.
[Lopez-Laso 2007] Lopez-Laso, E.; Camino, R.; Mateos, M.E.; Perez-Navero, J.L.; Ochoa, J.J.; Lao-Villadoniga, J.I.; Ormazabal, A.; Artuch, R. Dopa-responsive infantile hypokinetic rigid syndrome due to dominant guanosine triphosphate cyclohydrolase 1 deficiency (2007), J. Neurol. Sci., 256, 90-93.
[Wang 2008a] Wang, W.; Zolty, E.; Falk, S.; Summer, S.; Zhou, Z.; Gengaro, P.; Faubel, S.; Alp, N.; Channon, K.; Schrier, R. Endotoxemia-related acute kidney injury in transgenic mice with endothelial overexpression of GTP cyclohydrolase-1 (2008), Am. J. Physiol. Renal Physiol., 294, F571-F576.
[Chiou 2008] Chiou, Y.W.; Hwu, W.L.; Lee, Y.M. Hsp27 decreases inclusion body formation from mutated GTP-cyclohydrolase I protein (2008), Biochim. Biophys. Acta, 1782, 169-179.
[Du 2008] Du, Y.H.; Guan, Y.Y.; Alp, N.J.; Channon, K.M.; Chen, A.F. Endothelium-specific GTP cyclohydrolase I overexpression attenuates blood pressure progression in salt-sensitive low-renin hypertension (2008), Circulation, 117, 1045-1054.
[Wenzel 2008] Wenzel, P.; Schulz, E.; Oelze, M.; Mueller, J.; Schuhmacher, S.; Alhamdani, M.S.; Debrezion, J.; Hortmann, M.; Reifenberg, K.; Fleming, I.; Muenzel, T.; Daiber, A. AT1-receptor blockade by telmisartan upregulates GTP-cyclohydrolase I and protects eNOS in diabetic rats (2008), Free Radic. Biol. Med., 45, 619-626.
[Souza 2008] Souza, C.P.; Valadares, E.R.; Trindade, A.L.; Rocha, V.L.; Oliveira, L.R.; Godard, A.L. Mutation in intron 5 of GTP cyclohydrolase 1 gene causes dopa-responsive dystonia (Segawa syndrome) in a Brazilian family (2008), Genet. Mol. Res., 7, 687-694.
[Wang 2008b] Wang, S.; Xu, J.; Song, P.; Wu, Y.; Zhang, J.; Chul Choi, H.; Zou, M.H. Acute inhibition of guanosine triphosphate cyclohydrolase 1 uncouples endothelial nitric oxide synthase and elevates blood pressure (2008), Hypertension, 52, 484-490.
[Peterson 2009] Peterson, T.E.; dUscio, L.V.; Cao, S.; Wang, X.L.; Katusic, Z.S. Guanosine triphosphate cyclohydrolase I expression and enzymatic activity are present in caveolae of endothelial cells (2009), Hypertension, 53, 189-195.
[Phillips 2008] Phillips, G.; El Yacoubi, B.; Lyons, B.; Alvarez, S.; Iwata-Reuyl, D.; de Crecy-Lagard, V. Biosynthesis of 7-deazaguanosine-modified tRNA nucleosides: a new role for GTP cyclohydrolase I (2008), J. Bacteriol., 190, 7876-7884.
[Bowling 2008] Bowling, K.M.; Huang, Z.; Xu, D.; Ferdousy, F.; Funderburk, C.D.; Karnik, N.; Neckameyer, W.; O'Donnell, J.M. Direct binding of GTP cyclohydrolase and tyrosine hydroxylase: regulatory interactions between key enzymes in dopamine biosynthesis (2008), J. Biol. Chem., 283, 31449-31459.
[Tatham 2009] Tatham, A.L.; Crabtree, M.J.; Warrick, N.; Cai, S.; Alp, N.J.; Channon, K.M. GTP cyclohydrolase I expression, protein, and activity determine intracellular tetrahydrobiopterin levels, independent of GTP cyclohydrolase feedback regulatory protein expression (2009), J. Biol. Chem., 284, 13660-13668.
[Chavan 2009] Chavan, B.; Beazley, W.; Wood, J.M.; Rokos, H.; Ichinose, H.; Schallreuter, K.U. H2O2 increases de novo synthesis of (6R)-L-erythro-5,6,7,8-tetrahydrobiopterin via GTP cyclohydrolase I and its feedback regulatory protein in vitiligo (2009), J. Inherit. Metab. Dis., 32, 86-94.
[Chiarini 2009] Chiarini, A.; Armato, U.; Pacchiana, R.; Dal Pra, I. Proteomic analysis of GTP cyclohydrolase 1 multiprotein complexes in cultured normal adult human astrocytes under both basal and cytokine-activated conditions (2009), Proteomics, 9, 1850-1860.
[Nandi 2008] Nandi, M.; Kelly, P.; Vallance, P.; Leiper, J. Over-expression of GTP-cyclohydrolase 1 feedback regulatory protein attenuates LPS and cytokine-stimulated nitric oxide production (2008), Vasc. Med., 13, 29-36.
[Tie 2009] Tie, L.; Li, X.J.; Wang, X.; Channon, K.M.; Chen, A.F. Endothelium-specific GTP cyclohydrolase I overexpression accelerates refractory wound healing by suppressing oxidative stress in diabetes (2009), Am. J. Physiol. Endocrinol. Metab., 296, E1423-E1429.
[Kumar 2009] Kumar, S.; Sun, X.; Sharma, S.; Aggarwal, S.; Ravi, K.; Fineman, J.R.; Black, S.M. GTP cyclohydrolase I expression is regulated by nitric oxide: role of cyclic AMP (2009), Am. J. Physiol. Lung Cell Mol. Physiol., 297, L309-L317.
[Du 2009a] Du, J.; Wei, N.; Xu, H.; Ge, Y.; Vasquez-Vivar, J.; Guan, T.; Oldham, K.T.; Pritchard, K.A.; Shi, Y. Identification and functional characterization of phosphorylation sites on GTP cyclohydrolase I (2009), Arterioscler. Thromb. Vasc. Biol., 29, 2161-2168.
[Du 2009b] Du, J.; Xu, H.; Wei, N.; Wakim, B.; Halligan, B.; Pritchard, K.A.; Shi, Y. Identification of proteins interacting with GTP cyclohydrolase I (2009), Biochem. Biophys. Res. Commun., 385, 143-147.
[Hu 2011] Hu, F.Y.; Xu, Y.M.; Yu, L.H.; Ma, M.Y.; He, X.H.; Zhou, D. A novel missense mutation in GTP cyclohydrolase I (GCH1) gene causes dopa-responsive dystonia in Chinese Han population (2011), Eur. J. Neurol., 18, 362-364.
[Sankaran 2009] Sankaran, B.; Bonnett, S.A.; Shah, K.; Gabriel, S.; Reddy, R.; Schimmel, P.; Rodionov, D.A.; de Crecy-Lagard, V.; Helmann, J.D.; Iwata-Reuyl, D.; Swairjo, M.A. Zinc-independent folate biosynthesis: genetic, biochemical, and structural investigations reveal new metal dependence for GTP cyclohydrolase IB (2009), J. Bacteriol., 191, 6936-6949.
[Ionova 2010] Ionova, I.A.; Vasquez-Vivar, J.; Cooley, B.C.; Khanna, A.K.; Whitsett, J.; Herrnreiter, A.; Migrino, R.Q.; Ge, Z.D.; Regner, K.R.; Channon, K.M.; Alp, N.J.; Pieper, G.M. Cardiac myocyte-specific overexpression of human GTP cyclohydrolase I protects against acute cardiac allograft rejection (2010), Am. J. Physiol. Heart Circ. Physiol., 299, H88-H96.
[Sun 2011] Sun, X.; Fratz, S.; Sharma, S.; Hou, Y.; Rafikov, R.; Kumar, S.; Rehmani, I.; Tian, J.; Smith, A.; Schreiber, C.; Reiser, J.; Naumann, S.; Haag, S.; Hess, J.; Catravas, J.D.; Patterson, C.; Fineman, J.R.; Black, S.M. C-terminus of heat shock protein 70-interacting protein-dependent GTP cyclohydrolase I degradation in lambs with increased pulmonary blood flow (2011), Am. J. Respir. Cell Mol. Biol., 45, 163-171.
[Li 2010] Li, L.; Rezvan, A.; Salerno, J.; Husain, A.; Kwon, K.; Jo, H.; Harrison, D.; Chen, W. GTP cyclohydrolase I phosphorylation and interaction with GTP cyclohydrolase feedback regulatory protein provide novel regulation of endothelial tetrahydrobiopterin and nitric oxide (2010), Circ. Res., 106, 328-336.
[Higgins 2011] Higgins, C.E.; Gross, S.S. The N-terminal peptide of mammalian GTP cyclohydrolase I is an autoinhibitory control element and contributes to binding the allosteric regulatory protein GFRP (2011), J. Biol. Chem., 286, 11919-11928.
[Ferdousy 2011] Ferdousy, F.; Bodeen, W.; Summers, K.; Doherty, O.; Wright, O.; Elsisi, N.; Hilliard, G.; O'Donnell, J.M.; Reiter, L.T. Drosophila Ube3a regulates monoamine synthesis by increasing GTP cyclohydrolase I activity via a non-ubiquitin ligase mechanism (2011), Neurobiol. Dis., 41, 669-677.
[Du 2012] Du, J.; Teng, R.J.; Lawrence, M.; Guan, T.; Xu, H.; Ge, Y.; Shi, Y. The protein partners of GTP cyclohydrolase I in rat organs (2012), PLoS ONE, 7, e33991.
[Kuempornsin 2014] Kuempornsin, K.; Kotanan, N.; Chobson, P.; Kochakarn, T.; Jirawatcharadech, P.; Jaru-ampornpan, P.; Yuthavong, Y.; Chookajorn, T. Biochemical and functional characterization of Plasmodium falciparum GTP cyclohydrolase I (2014), Malar. J., 13, 150.
[Wolkow 2014] Wolkow, P.P.; Kosiniak-Kamysz, W.; Osmenda, G.; Wilk, G.; Bujak-Gizycka, B.; Ignacak, A.; Kanitkar, M.; Walus-Miarka, M.; Harrison, D.G.; Korbut, R.; Malecki, M.T.; Guzik, T.J. GTP cyclohydrolase I gene polymorphisms are associated with endothelial dysfunction and oxidative stress in patients with type 2 diabetes mellitus (2014), PLoS ONE, 9, e108587.
[Schuessler 2019] Schuessler, S.; Haase, I.; Perbandt, M.; Illarionov, B.; Siemens, A.; Richter, K.; Bacher, A.; Fischer, M.; Graewert, T. Structure of GTP cyclohydrolase I from Listeria monocytogenes, a potential anti-infective drug target (2019), Acta Crystallogr. Sect. F, 75, 586-592 .
[Paranagama 2017] Paranagama, N.; Bonnett, S.A.; Alvarez, J.; Luthra, A.; Stec, B.; Gustafson, A.; Iwata-Reuyl, D.; Swairjo, M.A. Mechanism and catalytic strategy of the prokaryotic-specific GTP cyclohydrolase-IB (2017), Biochem. J., 474, 1017-1039 .
[Wu 2016] Wu, H.E.; Baumgardt, S.L.; Fang, J.; Paterson, M.; Liu, Y.; Du, J.; Shi, Y.; Qiao, S.; Bosnjak, Z.J.; Warltier, D.C.; Kersten, J.R.; Ge, Z.D. Cardiomyocyte GTP cyclohydrolase 1 protects the heart against diabetic cardiomyopathy (2016), Sci. Rep., 6, 27925 .
[Liu 2017] Liu, Y.; Baumgardt, S.L.; Fang, J.; Shi, Y.; Qiao, S.; Bosnjak, Z.J.; Vasquez-Vivar, J.; Xia, Z.; Warltier, D.C.; Kersten, J.R.; Ge, Z.D. Transgenic overexpression of GTP cyclohydrolase 1 in cardiomyocytes ameliorates post-infarction cardiac remodeling (2017), Sci. Rep., 7, 3093 .